MNXR203502: reaction in the MetaNetX namespace

Reaction: acetyl-CoA + L-Tyrosyl-tRNA(Tyr) = N-acetyl-L-tyrosyl-tRNA(Tyr) + CoA
Not balanced or not checked.

The same reaction in each source database:
- Rhea 82091: L-tyrosyl-tRNA(Tyr) + acetyl-CoA = N-acetyl-L-tyrosyl-tRNA(Tyr) + CoA
